Plcg2 (MGI:MGI:97616)
GO-CAM causal activity model. Organism: Mus musculus.

Annotated activities:
- Plcg2 has C-type glycerophospholipase activity [PMID 11744703]
- Plcg2 acts causally upstream of or within regulation of gene expression (occurs in B cell; input Bcl2a1a) [PMID 12928432]
- Plcg2 acts causally upstream of or within activation of store-operated calcium channel activity [PMID 15611229]
- Plcg2 acts causally upstream of or within T cell receptor signaling pathway [PMID 15728238]
- Plcg2 acts causally upstream of or within response to lipopolysaccharide [PMID 9013981]
- Plcg2 acts causally upstream of or within negative regulation of programmed cell death [PMID 12928432]
- Plcg2 acts causally upstream of or within inositol trisphosphate biosynthetic process [PMID 9013981]
- Plcg2 acts causally upstream of or within regulation of gene expression (occurs in B cell; input Bcl2) [PMID 12928432]
- Plcg2 acts causally upstream of or within follicular B cell differentiation (results in acquisition of features of follicular B cell) [PMID 12928432]
- Plcg2 has protein binding; input Lime1 [PMID 16249387]
- Plcg2 has protein binding [PMID 27609517]
- Plcg2 has protein binding; input PR:000049793 [PMID 27609517]